Caption: Baicalin biosynthetic pathway-related major metabolite contents and catalytic enzyme gene expression levels. The heatmap modules in the figure, from left to right, represent LL, HL, and LH processing respectively
Paper: Temperature regimes mediate ROS metabolism and MAPK signaling to modulate flavonoid accumulation and quality in Scutellaria baicalensis roots. Yiming Lan, et al. BMC Plant Biol. 2026;26(NA). PMC12892517, F10
Pathway figure: Baicalin biosynthetic pathway-related major metabolite contents and catalytic enzyme gene expression levels
